Caption: The different 2-OGDs involved in flavonoids metabolic pathway. The blue-labeled enzymes represent the 2-OGDs in flavonoid pathway. The red chemical bonds indicate various types of oxidative reactions. F3H, flavonone 3β-hydroxylase; FNS I, flavones synthase I; FLS, flavonol synthase; ANS, anthocyanidin synthase; LDOX, leucoanthocyanidin dioxygenase; S3H, salicylic acid 3-hydroxylase; DFR, dihydroflavonol 4-reductase; LAR, leucoanthocyanidin reductase; ANR, anthocyanidin reductase; CHS, chalcone synthase; CHI, chalcone isomerase; F3′H, flavonoid 3′-hydroxylase.
Paper: Roles of the 2-Oxoglutarate-Dependent Dioxygenase Superfamily in the Flavonoid Pathway: A Review of the Functional Diversity of F3H, FNS I, FLS, and LDOX/ANS. Yueyue Wang, et al. Molecules. 2021 Nov;26(21):6745. PMC8588099, F2
Pathway figure: The 2-Oxoglutarate-Dependent Dioxygenase Superfamily in the Flavonoid Pathway: A Review of the Functional Diversity of F3H, FNS I, FLS, and LDOX/ANS
